AduR regulon
Rhizobium leguminosarum bv. viciae 3841, RegPrecise 3

Biological process: Adenosine utilization
Effector: Adenosine
Regulator family: LacI
Regulator locus tag: RL3877
Regulog: AduR - Rhizobiales
Regulator type: Transcription factor
Size: 7 genes in 1 operons
Method: comparative genomics reconstruction; positions are relative to the first gene's start codon

Regulated operons:
- aduR-aduA-aduB-aduC-aduD-aduH-ade. Site: CTGATTAAACGATTAATCAA at -34 (score 6.8). Genes: aduR (RL3877): Predicted transcriptional regulator for adenosine utilization, LacI family; aduA (RL3878): Predicted adenosine ABC transporter, substrate-binding protein; aduB (RL3879): Predicted adenosine ABC transporter, permease component 1; aduC (RL3880): Predicted adenosine ABC transporter, permease component 2; aduD (RL3881): Predicted adenosine ABC transporter, ATP-binding protein; aduH (RL3882): putative Adenosine hydrolase (EC 3.2.2.1); ade (RL3883): Adenine deaminase (EC 3.5.4.2).
